Organism: Cytophaga hutchinsonii (strain ATCC 33406 / DSM 1761 / CIP 103989 / NBRC 15051 / NCIMB 9469 / D465)

Sub-pathway: biotin from 7,8-diaminononanoate
Step 1 of 2: ATP-dependent dethiobiotin synthetase BioD, gene bioD (CHU_2977), UniProt Q11QU6, EC 6.3.3.3
  (7R,8S)-7,8-diammoniononanoate + CO2 + ATP = (4R,5S)-dethiobiotin + ADP + phosphate + 3 H(+) [RHEA:15805]
  Cofactors: Mg(2+)
  Location: Cytoplasm
  Evidence for the pathway: by sequence model
Step 2 of 2: Biotin synthase, gene bioB (CHU_2466), UniProt Q11S94, EC 2.8.1.6
  (4R,5S)-dethiobiotin + (sulfur carrier)-SH + 2 reduced [2Fe-2S]-[ferredoxin] + 2 S-adenosyl-L-methionine = (sulfur carrier)-H + biotin + 2 5'-deoxyadenosine + 2 L-methionine + 2 oxidized [2Fe-2S]-[ferredoxin] [RHEA:22060]
  Cofactors: [4Fe-4S] cluster, [2Fe-2S] cluster
  Evidence for the pathway: by sequence model

Pathway: biotin biosynthesis (cofactor biosynthesis) in Cytophaga hutchinsonii (strain ATCC 33406 / DSM 1761 / CIP 103989 / NBRC 15051 / NCIMB 9469 / D465).
